Conversion of glucose to erythritol via the pentose phosphate pathway
Unexpected roles for ADH1 and SORD in catalyzing the final step of erythritol biosynthesis. Lisa Schlicker, et al. J Biol Chem. 2019 Nov 1;294(44):16095-16108. PMC6827307, F1

Conversion of glucose to erythritol via the pentose phosphate pathway. Stable isotope tracers indicated that glucose was converted to erythritol through the pentose phosphate pathway in human cells (). Here we demonstrate that the substrate for erythritol synthesis is erythrose, not erythrose-4-phosphate and that the required cofactor in human cells is NADPH. In addition, this reaction is catalyzed by ADH1 and SORD. F6P, fructose 6-phosphate; G3P, glyceraldehyde 3-phosphate; G6P, glucose 6-phosphate; R5P, ribose 5-phosphate; S7P, sedoheptulose 7-phosphate; X5P, xylulose 5-phosphate.
